Organism: Caldivirga maquilingensis (strain ATCC 700844 / DSM 13496 / JCM 10307 / IC-167)

Member: 3-phosphoshikimate 1-carboxyvinyltransferase, gene aroA (Cmaq_1850), UniProt A8MB38, EC 2.5.1.19
  3-phosphoshikimate + phosphoenolpyruvate => 5-O-(1-carboxyvinyl)-3-phosphoshikimate + phosphate [RHEA:21256]
  Location: Cytoplasm
  Evidence for the pathway: by sequence model

Sub-pathway: chorismate from D-erythrose 4-phosphate and phosphoenolpyruvate
Step 4 of 7: Shikimate dehydrogenase (NADP(+)), gene aroE (Cmaq_0805), UniProt A8MCY4, EC 1.1.1.25
  shikimate + NADP(+) = 3-dehydroshikimate + NADPH + H(+) [RHEA:17737]
  Evidence for the pathway: by sequence model
Step 7 of 7: Chorismate synthase, gene aroC (Cmaq_0530), UniProt A8MC69, EC 4.2.3.5
  5-O-(1-carboxyvinyl)-3-phosphoshikimate = chorismate + phosphate [RHEA:21020]
  Cofactors: FMNH2
  Function: Catalyzes the anti-1,4-elimination of the C-3 phosphate and the C-6 proR hydrogen from 5-enolpyruvylshikimate-3-phosphate (EPSP) to yield chorismate, which is the branch point compound that serves as the starting substrate for the three terminal pathways of aromatic amino acid biosynthesis. This reaction introduces a second double bond into the aromatic ring system.
  Evidence for the pathway: by sequence model

Pathway: chorismate biosynthesis (metabolic intermediate biosynthesis) in Caldivirga maquilingensis (strain ATCC 700844 / DSM 13496 / JCM 10307 / IC-167).
